EC 2.4.1.B9: D-Glc-alpha-1-diphosphoundecaprenol 4-beta-glucosyltransferase (BRENDA)
Reaction: UDP-glucose + D-Glc-alpha-1-diphospho-dicis,octatrans-undecaprenol = UDP + D-Glc-beta-(1->4)-Glc-alpha-1-diphospho-ditrans,octacis-undecaprenol
Class: Transferases > Glycosyltransferases > Hexosyltransferases
Synonyms: gumH, gumM

Kim, S.Y.; Kim, J.G.; Lee, B.M.; Cho, J.Y. Mutational analysis of the gum gene cluster required for xanthan biosynthesis in Xanthomonas oryzae pv oryzae (2008), Biotechnol. Lett., 31, 265-270.
Organisms: Xanthomonas oryzae
Protein: pv. oryzae
Natural substrates and products: UDP-glucose + D-Glc-alpha-1-diphospho-dicis,octatrans-undecaprenol -> UDP + D-Glc-beta-(1->4)-Glc-alpha-1-diphospho-dicis,octatrans-undecaprenol (GumM is involved in biosynthesis of the pentasaccharide repeating unit of xanthan. It is suggested that the wild-type Xanthomonas oryzae-produced xanthan is assembled by the sequential addition of UDP-glucose, UDP-glucose, GDP-mannose, UDP-glucuronic acid, and GDP-mannose onto a polyprenol phosphate carrier, by the glycosyltransferase homologues encoded by the gumD, gumM, gumH, gumK, and gumI genes, respectively)
Function: malfunction (significantly attenuated production of xanthan in knock-out mutant strain); physiological function (GumM is involved in biosynthesis of the pentasaccharide repeating unit of xanthan)
Names used: gumM

Ielpi, L.; Couso, R.O.; Dankert, M.A. Sequential assembly and polymerization of the polyprenol-linked pentasaccharide repeating unit of the xanthan polysaccharide in Xanthomonas campestris (1993), J. Bacteriol., 175, 2490-2500.
Organisms: Xanthomonas campestris
Substrates and products: UDP-glucose + D-Glc-alpha-1-diphospho-dicis,octatrans-undecaprenol -> UDP + D-Glc-beta-(1->4)-Glc-alpha-1-diphospho-dicis,octatrans-undecaprenol (EDTA-treated Xanthomonas campestris cells are used as both enzyme preparation and lipid-P acceptor, and UDP-Glc, GDP-Man, and UDP-glucuronic acid are used as sugar donors. A linear pentasaccharide unit is assembled on a polyprenol-P lipid carrier by the sequential addition of glucose-1-P, glucose, mannose, glucuronic acid, and mannose)

Katzen, F.; Ferreiro, D.U.; Oddo, C.G.; Ielmini, M.V.; Becker, A.; Pühler, A.; Ielpi, L. Xanthomonas campestris pv. campestris gum mutants: effects on xanthan biosynthesis and plant virulence (1998), J. Bacteriol., 180, 1607-1617.
Organisms: Xanthomonas campestris
Protein: pv. campestris
Natural substrates and products: the enzyme is involved in biosynthesis of xanthan
Substrates and products: UDP-glucose + D-Glc-alpha-1-diphospho-dicis,octatrans-undecaprenol -> UDP + D-Glc-beta-(1->4)-Glc-alpha-1-diphospho-dicis,octatrans-undecaprenol
Function: malfunction (no mutation of the gumM gene without further chromosomal rearrangements. Inactivation of gumM completely abolishes in vitro polymer formation); physiological function (the enzyme is involved in biosynthesis of xanthan)
Application: synthesis (the enzyme is involved in biosynthesis of xanthan, an industrially important exopolysaccharide)
Names used: gumH